Caption: cGMP, phosphodiesterase 5 (PDE5), sildenafil, and melanoma growth. Melanoma cells (gray) express a cGMP pathway (not shown) comprised of the CNP receptor guanylate cyclase B (GC-B), cGMP-dependent protein kinase I (cGKI), and the cGMP-degrading PDE5. The peptide hormone C-type natriuretic peptide (CNP) is released from inflamed tumor vessels (green jerrycan) and triggers cGMP synthesis in melanoma cells via GC-B. cGMP activates cGKI, which promotes mitogen-activated protein kinase (MAPK) signaling via phosphorylation of currently unknown substrate proteins. Cells with increased potential for growth, migration, and invasiveness develop. PDE5 hydrolyzes cGMP, keeping cGMP levels and melanoma growth low (left). Thus, CNP acts as fuel (left and right) and PDE5 as a brake (left) on the growth-promoting cGMP pathway. The PDE5 blocker sildenafil (blue pills/scissors) releases the PDE5 brake, leading to increased cGMP and MAPK signaling and, ultimately, more aggressive tumor growth (right).
Paper: Viagra releases the brakes on melanoma growth. Robert Feil. Mol Cell Oncol. 2017;4(5):e1188874. PMC5644484, F1
Pathway figure: cGMP, phosphodiesterase 5 (PDE5), sildenafil, and melanoma growth
